# hsa-miR-371a-5p

Organism: Mus musculus
Source: miRTarBase
Content: experimentally tested microRNA to target interactions; genes are those of the organism named

Weak evidence from HITS-CLIP聽, PMID 24038734 (1):
- Dhodh (dihydroorotate dehydrogenase)
